Relations of Homo sapiens LINC00926 in Comparative Toxicogenomics Database, through Pathway Commons
Pathway Commons computed the links between genes from records about chemicals. Many just mean that two genes share a chemical or a treatment in the cited papers.

LINC00926 has its expression controlled by NOG [PMID 27188386].
LINC00926 is affected by N,N-diethyl-m-toluamide [PMID 28991164]; aristolochic acid A [PMID 33212167]; benzo[a]pyrene [PMID 27901495]; bisphenol A [PMID 31601247]; cisplatin [PMID 27392435, 27594783]; dorsomorphin [PMID 27188386]; fipronil [PMID 28991164]; phenylmercury acetate [PMID 27188386]; tris(2-butoxyethyl) phosphate [PMID 29024780]; valproic acid [PMID 25979313, 29154799].